PSME2 (proteasome (prosome, macropain) activator subunit 2 (PA28 beta))
Signalling relations curated in SPIKE. Organism: Homo sapiens.

- Member of: 26S proteosome (complex)
- Interacts with: PSME1 (IP) [PMID 16189514]; PSME2 (Y2H) [PMID 16189514]; PSME2 (Y2H) [PMID 16189514]; CFTR (Y2H) [PMID 17145710]; IKBKE (Y2H) [PMID 17145710]